Pathway: UMP biosynthesis via de novo pathway
Organism: Treponema denticola (strain ATCC 35405 / DSM 14222 / CIP 103919 / JCM 8153 / KCTC 15104)

Class: Pyrimidine metabolism

Sub-pathway: (S)-dihydroorotate from bicarbonate
Step 2 of 3: Protein PyrBI, gene pyrBI (TDE_0129), UniProt Q04595, EC 2.1.3.2
  carbamoyl phosphate + L-aspartate = N-carbamoyl-L-aspartate + phosphate + H(+) [RHEA:20013]
